valine--pyruvate aminotransferase
KEGG ortholog K00835
Symbol: avtA
EC: 2.6.1.66

## Reactions catalysed
  L-Valine + Pyruvate <=> 3-Methyl-2-oxobutanoic acid + L-Alanine (R01215)

## Pathways
  Valine, leucine and isoleucine biosynthesis (map00290)
  Metabolic pathways (map01100)
  Biosynthesis of secondary metabolites (map01110)

## Functional classification
  KEGG Orthology (KO) > Brite Hierarchies > Protein families: metabolism > Amino acid related enzymes
  Enzymes > 2. Transferases > 2.6  Transferring nitrogenous groups > 2.6.1  Transaminases > 2.6.1.66  valine---pyruvate transaminase
  Amino acid related enzymes > Aminotransferase (transaminase) > Class I

## Genes in model organisms
  Escherichia coli K-12 MG1655: avtA

## Cross-references
  COG: COG0436
  GO: 0009042
